MNXR130505: reaction in the MetaNetX namespace

Reaction: SOCS1 + ((IFNRJ2_activated)(SHP2)(STAT1)) = ((IFNRJ2_activated)(SHP2)(SOCS1)(STAT1))
Not balanced or not checked.

The same reaction in each source database:
- SABIO-RK 11433: ((IFNRJ2_activated)(SHP2)(SOCS1)(STAT1)) = SOCS1 + ((IFNRJ2_activated)(SHP2)(STAT1))
